Curated chemical-gene interactions, Comparative Toxicogenomics Database
Organism: Homo sapiens

The compound results in decreased activity of protein:
- STS (PMID 18450955)

Compound: STX 213 (MeSH C515227)
